Glycogen biosynthesis in Gloeobacter violaceus (strain ATCC 29082 / PCC 7421)

Class: Glycan biosynthesis

Member: Glycogen synthase, gene glgA (glr0932), UniProt Q7NM37, EC 2.4.1.21
  [(1->4)-alpha-D-glucosyl](n) + ADP-alpha-D-glucose = [(1->4)-alpha-D-glucosyl](n+1) + ADP + H(+) [RHEA:18189]
  Evidence for the pathway: by sequence model
Member: 1,4-alpha-glucan branching enzyme GlgB, gene glgB (glr1306), UniProt Q7NL20, EC 2.4.1.18
  Transfers a segment of a (1->4)-alpha-D-glucan chain to a primary hydroxy group in a similar glucan chain.
  Function: Catalyzes the formation of the alpha-1,6-glucosidic linkages in glycogen by scission of a 1,4-alpha-linked oligosaccharide from growing alpha-1,4-glucan chains and the subsequent attachment of the oligosaccharide to the alpha-1,6 position.
  Evidence for the pathway: by sequence model
